# Transmembrane helix (part 2 of 2)
Organism: Homo sapiens
Source: UniProt keyword, keyword

Members (5207):
1. OPN1MW3, OPN1SW, OPN3, OPN4, OPN5, OPRD1, OPRK1, OPRL1, OPRM1, OR10A2, OR10A3, OR10A4, OR10A5, OR10A6, OR10A7, OR10AC1, OR10AD1, OR10AG1, OR10C1, OR10D3, OR10D4P, OR10G2, OR10G3, OR10G4, OR10G6, OR10G7, OR10G8, OR10G9, OR10H1, OR10H2, OR10H3, OR10H4, OR10H5, OR10J1, OR10J3, OR10J4, OR10J5, OR10J6P, OR10K1, OR10K2, OR10P1, OR10Q1, OR10R2, OR10S1, OR10T2, OR10V1, OR10W1, OR10X1, OR10Z1, OR11A1
2. OR11G2, OR11H1, OR11H12, OR11H2, OR11H4, OR11H6, OR11H7, OR11L1, OR12D1, OR12D2, OR12D3, OR13A1, OR13C2, OR13C3, OR13C4, OR13C5, OR13C6P, OR13C7, OR13C8, OR13C9, OR13D1, OR13F1, OR13G1, OR13H1, OR13J1, OR14A16, OR14A2, OR14C36, OR14I1, OR14J1, OR14K1, OR14L1, OR1A1, OR1A2, OR1B1, OR1C1, OR1D2, OR1D4, OR1D5, OR1E1, OR1E2, OR1E3, OR1F1, OR1F12P, OR1F2P, OR1G1, OR1I1, OR1J1, OR1J2, OR1J4
3. OR1K1, OR1L1, OR1L3, OR1L4, OR1L6, OR1L8, OR1M1, OR1N1, OR1N2, OR1P1, OR1Q1, OR1S1, OR1S2, OR2A1, OR2A12, OR2A14, OR2A2, OR2A25, OR2A4, OR2A5, OR2A7, OR2AE1, OR2AG1, OR2AG2, OR2AJ1, OR2AK2, OR2AP1, OR2AT4, OR2B11, OR2B2, OR2B3, OR2B6, OR2B8, OR2C1, OR2C3, OR2D2, OR2D3, OR2F1, OR2F2, OR2G2, OR2G3, OR2G6, OR2H1, OR2H2, OR2I1, OR2J1, OR2J2, OR2J3, OR2K2, OR2L13
4. OR2L2, OR2L3, OR2L5, OR2L8, OR2M2, OR2M3, OR2M4, OR2M5, OR2M7, OR2S2, OR2T1, OR2T10, OR2T11, OR2T12, OR2T2, OR2T27, OR2T29, OR2T3, OR2T33, OR2T34, OR2T35, OR2T4, OR2T5, OR2T6, OR2T7, OR2T8, OR2V1, OR2V2, OR2W1, OR2W3, OR2W5P, OR2W6P, OR2Y1, OR2Z1, OR3A1, OR3A2, OR3A3, OR3A4P, OR4A15, OR4A16, OR4A47, OR4A4P, OR4A5, OR4A8, OR4B1, OR4C11, OR4C12, OR4C13, OR4C15, OR4C16
5. OR4C3, OR4C45, OR4C46, OR4C5, OR4C6, OR4D1, OR4D10, OR4D11, OR4D2, OR4D5, OR4D6, OR4D9, OR4E1, OR4E2, OR4F15, OR4F17, OR4F21, OR4F3, OR4F4, OR4F5, OR4F6, OR4K1, OR4K13, OR4K14, OR4K15, OR4K17, OR4K2, OR4K3, OR4K5, OR4L1, OR4M1, OR4M2, OR4M2B, OR4N2, OR4N4, OR4N4C, OR4N5, OR4P4, OR4Q2, OR4Q3, OR4S1, OR4S2, OR4X1, OR4X2, OR51A2, OR51A4, OR51A7, OR51B2, OR51B4, OR51B5
6. OR51B6, OR51C1, OR51D1, OR51E1, OR51E2, OR51F1, OR51F2, OR51G1, OR51G2, OR51H1, OR51I1, OR51I2, OR51J1, OR51L1, OR51M1, OR51Q1, OR51S1, OR51T1, OR51V1, OR52A1, OR52A4P, OR52A5, OR52B2, OR52B4, OR52B6, OR52D1, OR52E1, OR52E2, OR52E4, OR52E5, OR52E6, OR52E8, OR52H1, OR52I1, OR52I2, OR52J3, OR52K1, OR52K2, OR52L1, OR52L2P, OR52M1, OR52N1, OR52N2, OR52N4, OR52N5, OR52P1, OR52R1, OR52W1, OR52Z1P, OR56A1
7. OR56A3, OR56A4, OR56A5, OR56B1, OR56B2, OR56B4, OR5A1, OR5A2, OR5AC1, OR5AC2, OR5AK2, OR5AK3P, OR5AL1, OR5AN1, OR5AP2, OR5AR1, OR5AS1, OR5AU1, OR5B12, OR5B17, OR5B2, OR5B21, OR5B3, OR5BS1, OR5C1, OR5D13, OR5D14, OR5D16, OR5D18, OR5F1, OR5G3, OR5H1, OR5H14, OR5H15, OR5H2, OR5H6, OR5H8, OR5I1, OR5J2, OR5K1, OR5K2, OR5K3, OR5K4, OR5L1, OR5L2, OR5M1, OR5M10, OR5M11, OR5M3, OR5M8
8. OR5M9, OR5P2, OR5P3, OR5T1, OR5T2, OR5T3, OR5V1, OR5W2, OR6A2, OR6B1, OR6B2, OR6B3, OR6C1, OR6C2, OR6C3, OR6C4, OR6C6, OR6C65, OR6C68, OR6C70, OR6C74, OR6C75, OR6C76, OR6F1, OR6J1, OR6K2, OR6K3, OR6K6, OR6M1, OR6N1, OR6N2, OR6P1, OR6Q1, OR6S1, OR6T1, OR6V1, OR6X1, OR6Y1, OR7A10, OR7A17, OR7A2P, OR7A5, OR7C1, OR7C2, OR7D2, OR7D4, OR7E24, OR7G1, OR7G2, OR7G3
9. OR8A1, OR8B12, OR8B2, OR8B3, OR8B4, OR8B8, OR8D1, OR8D2, OR8D4, OR8G1, OR8G2P, OR8G3, OR8G5, OR8H1, OR8H2, OR8H3, OR8I2, OR8J1, OR8J2, OR8J3, OR8K1, OR8K3, OR8K5, OR8S1, OR8U1, OR8U3, OR8U8, OR8U9, OR9A1P, OR9A2, OR9A4, OR9G1, OR9G4, OR9G9, OR9H1, OR9I1, OR9K2, OR9Q1, OR9Q2, ORAI1, ORAI2, ORAI3, ORMDL1, ORMDL2, ORMDL3, OSBPL5, OSBPL8, OSCAR, OSMR, OST4
10. OSTC, OSTM1, OTOF, OTOP1, OTOP2, OTOP3, OXA1L, OXER1, OXGR1, OXTR, P2RX1, P2RX2, P2RX3, P2RX4, P2RX5, P2RX6, P2RX7, P2RY1, P2RY10, P2RY11, P2RY12, P2RY13, P2RY14, P2RY2, P2RY4, P2RY6, P2RY8, P4HTM, PACC1, PAG1, PAM, PANX1, PANX2, PANX3, PAPPA-AS1, PAQR3, PAQR4, PAQR5, PAQR6, PAQR7, PAQR8, PAQR9, PARL, PARM1, PARP16, PCDH1, PCDH10, PCDH11X, PCDH11Y, PCDH12
11. PCDH15, PCDH17, PCDH18, PCDH19, PCDH20, PCDH7, PCDH8, PCDH9, PCDHA1, PCDHA10, PCDHA11, PCDHA12, PCDHA13, PCDHA2, PCDHA3, PCDHA4, PCDHA5, PCDHA6, PCDHA7, PCDHA8, PCDHA9, PCDHAC1, PCDHAC2, PCDHB1, PCDHB10, PCDHB11, PCDHB12, PCDHB13, PCDHB14, PCDHB15, PCDHB16, PCDHB18P, PCDHB2, PCDHB3, PCDHB4, PCDHB5, PCDHB6, PCDHB7, PCDHB8, PCDHB9, PCDHGA1, PCDHGA10, PCDHGA11, PCDHGA12, PCDHGA2, PCDHGA3, PCDHGA4, PCDHGA5, PCDHGA6, PCDHGA7
12. PCDHGA8, PCDHGA9, PCDHGB1, PCDHGB2, PCDHGB3, PCDHGB4, PCDHGB5, PCDHGB6, PCDHGB7, PCDHGC3, PCDHGC4, PCDHGC5, PCNX1, PCNX2, PCNX3, PCNX4, PCSK4, PCSK5, PCSK7, PDCD1, PDCD1LG2, PDE3A, PDE3B, PDGFRA, PDGFRB, PDPN, PDZD8, PDZK1IP1, PEAR1, PECAM1, PEDS1, PEMT, PERP, PET100, PEX10, PEX11A, PEX11B, PEX11G, PEX12, PEX13, PEX14, PEX16, PEX2, PEX26, PEX3, PGAM5, PGAP1, PGAP2, PGAP3, PGAP4
13. PGAP6, PGRMC1, PGRMC2, PHEX, PHTF1, PHTF2, PIANP, PIEZO1, PIEZO2, PIGA, PIGB, PIGBOS1, PIGC, PIGF, PIGG, PIGK, PIGL, PIGM, PIGN, PIGO, PIGP, PIGQ, PIGR, PIGS, PIGT, PIGU, PIGV, PIGW, PIGX, PIGY, PIGZ, PIK3IP1, PILRA, PILRB, PINK1, PIP4P1, PIP4P2, PIRT, PISD, PKD1, PKD1L1, PKD1L2, PKD1L3, PKD2, PKD2L1, PKD2L2, PKDREJ, PKHD1, PKHD1L1, PLA2G6
14. PLA2R1, PLAAT1, PLAAT2, PLAAT3, PLAAT4, PLB1, PLD3, PLD4, PLD5, PLD6, PLGRKT, PLLP, PLN, PLP1, PLP2, PLPP1, PLPP2, PLPP3, PLPP4, PLPP5, PLPP6, PLPP7, PLPPR1, PLPPR2, PLPPR3, PLPPR4, PLPPR5, PLSCR1, PLSCR2, PLSCR3, PLSCR4, PLVAP, PLXDC1, PLXDC2, PLXNA1, PLXNA2, PLXNA3, PLXNA4, PLXNB1, PLXNB2, PLXNB3, PLXNC1, PLXND1, PMEL, PMEPA1, PMIS2, PMP22, PNLDC1, PNPLA2, PNPLA3
15. PNPLA6, PNPLA7, PNPLA8, PODXL, PODXL2, POM121, POM121C, POMGNT1, POMGNT2, POMK, POMT1, POMT2, POPDC1, POPDC2, POPDC3, POR, PORCN, PPM1L, PPP1R3A, PPP1R3F, PRAF2, PREB, PRIMA1, PRLHR, PRLR, PRNP, PROCR, PROKR1, PROKR2, PROM1, PROM2, PRPH2, PRR7, PRRG1, PRRG2, PRRG3, PRRG4, PRRT1, PRRT1B, PRRT2, PRRT3, PRRT4, PRSS8, PRTG, PSD2, PSEN1, PSEN2, PSENEN, PTAFR, PTCH1
16. PTCH2, PTCHD1, PTCHD3, PTCHD4, PTCRA, PTDSS1, PTDSS2, PTGDR, PTGDR2, PTGER1, PTGER2, PTGER3, PTGER4, PTGES, PTGES2, PTGFR, PTGFRN, PTGIR, PTGIS, PTH1R, PTH2R, PTK7, PTPN5, PTPRA, PTPRB, PTPRC, PTPRCAP, PTPRD, PTPRE, PTPRF, PTPRG, PTPRH, PTPRJ, PTPRK, PTPRM, PTPRN, PTPRN2, PTPRO, PTPRQ, PTPRR, PTPRS, PTPRT, PTPRU, PTPRZ1, PTRH2, PTTG1IP, PTTG1IP2, PVR, PVRIG, PXMP2
17. PXMP4, PXYLP1, Q6UWF5, Q8N1Y9, Q8N9W7, Q9H354, Q9N2J8, Q9N2K0, QPCTL, QRFPR, QSOX1, QSOX2, RAB5IF, RABAC1, RAET1E, RAET1G, RAMP1, RAMP2, RAMP3, RARRES1, RCE1, RDH10, RDH11, RDH16, RDH5, RDH8, REELD1, REEP1, REEP2, REEP3, REEP4, REEP5, REEP6, RELL1, RELL2, RELT, RER1, RET, RETREG1, RETREG2, RETREG3, RFNG, RFT1, RGR, RGS9BP, RGSL1, RHAG, RHBDD1, RHBDD2, RHBDD3
18. RHBDF1, RHBDF2, RHBDL1, RHBDL2, RHBDL3, RHBG, RHCE, RHCG, RHD, RHEX, RHO, RHOT1, RHOT2, RIC3, RMDN2, RMDN3, RNASEK, RNF103, RNF112, RNF121, RNF122, RNF128, RNF13, RNF130, RNF133, RNF139, RNF144A, RNF144B, RNF145, RNF148, RNF149, RNF150, RNF152, RNF167, RNF170, RNF175, RNF180, RNF182, RNF183, RNF185, RNF186, RNF19A, RNF19B, RNF215, RNF217, RNF222, RNF223, RNF225, RNF228, RNF24
19. RNF26, RNF32-DT, RNF43, RNF5, RNFT1, RNFT2, ROBO1, ROBO2, ROBO3, ROM1, ROMO1, ROR1, ROR2, ROS1, RPN1, RPN2, RPP38-DT, RPRM, RPRML, RRBP1, RRH, RRP12, RTL1, RTN1, RTN2, RTN3, RTN4, RTP1, RTP2, RTP3, RTP4, RTP5, RUSF1, RXFP1, RXFP2, RXFP3, RXFP4, RXYLT1, RYK, RYR1, RYR2, RYR3, S1PR1, S1PR2, S1PR3, S1PR4, S1PR5, SACM1L, SAMD8, SARAF
20. SC5D, SCAI, SCAMP1, SCAMP2, SCAMP3, SCAMP4, SCAMP5, SCAP, SCARA3, SCARA5, SCARB1, SCARB2, SCARF1, SCARF2, SCART1, SCD, SCD5, SCIMP, SCN10A, SCN11A, SCN1A, SCN1B, SCN2A, SCN2B, SCN3A, SCN3B, SCN4A, SCN4B, SCN5A, SCN7A, SCN8A, SCN9A, SCNN1A, SCNN1B, SCNN1D, SCNN1G, SCO1, SCO2, SCTR, SDC1, SDC2, SDC3, SDC4, SDHC, SDHD, SDIM1, SDK1, SDK2, SDR16C5, SDR42E1
21. SEC11A, SEC11B, SEC11C, SEC22A, SEC22B, SEC22C, SEC61A1, SEC61A2, SEC61B, SEC61G, SEC62, SEC63, SECTM1, SEL1L, SEL1L2, SEL1L3, SELE, SELENOI, SELENOK, SELENOS, SELENOT, SELL, SELP, SELPLG, SEMA4A, SEMA4B, SEMA4C, SEMA4D, SEMA4F, SEMA4G, SEMA5A, SEMA5B, SEMA6A, SEMA6B, SEMA6C, SEMA6D, SERAC1, SERINC1, SERINC2, SERINC3, SERINC4, SERINC5, SERP1, SERP2, SERTM1, SERTM2, SEZ6, SEZ6L, SEZ6L2, SFT2D1
22. SFT2D2, SFT2D3, SFXN1, SFXN2, SFXN3, SFXN4, SFXN5, SGCA, SGCB, SGCD, SGCE, SGCG, SGCZ, SGMS1, SGMS2, SGPL1, SGPP1, SGPP2, SHISA2, SHISA3, SHISA4, SHISA5, SHISA6, SHISA7, SHISA8, SHISA9, SHISAL1, SHISAL2A, SHISAL2B, SI, SIDT1, SIDT2, SIGIRR, SIGLEC1, SIGLEC10, SIGLEC11, SIGLEC12, SIGLEC14, SIGLEC15, SIGLEC16, SIGLEC5, SIGLEC6, SIGLEC7, SIGLEC8, SIGLEC9, SIGLECL1, SIGMAR1, SIRPA, SIRPB1, SIRPB2
23. SIRPG, SIT1, SLAMF1, SLAMF6, SLAMF7, SLAMF8, SLAMF9, SLC10A1, SLC10A2, SLC10A3, SLC10A4, SLC10A5, SLC10A6, SLC10A7, SLC11A1, SLC11A2, SLC12A1, SLC12A2, SLC12A3, SLC12A4, SLC12A5, SLC12A6, SLC12A7, SLC12A8, SLC12A9, SLC13A1, SLC13A2, SLC13A3, SLC13A4, SLC13A5, SLC14A1, SLC14A2, SLC15A1, SLC15A2, SLC15A3, SLC15A4, SLC15A5, SLC16A1, SLC16A10, SLC16A11, SLC16A12, SLC16A13, SLC16A14, SLC16A2, SLC16A3, SLC16A4, SLC16A5, SLC16A6, SLC16A7, SLC16A8
24. SLC16A9, SLC17A1, SLC17A2, SLC17A3, SLC17A4, SLC17A5, SLC17A6, SLC17A7, SLC17A8, SLC17A9, SLC18A1, SLC18A2, SLC18A3, SLC18B1, SLC19A1, SLC19A2, SLC19A3, SLC1A1, SLC1A2, SLC1A3, SLC1A4, SLC1A5, SLC1A6, SLC1A7, SLC20A1, SLC20A2, SLC22A1, SLC22A10, SLC22A11, SLC22A12, SLC22A13, SLC22A14, SLC22A15, SLC22A16, SLC22A17, SLC22A2, SLC22A20P, SLC22A23, SLC22A24, SLC22A25, SLC22A3, SLC22A31, SLC22A4, SLC22A5, SLC22A6, SLC22A7, SLC22A8, SLC22A9, SLC23A1, SLC23A2
25. SLC23A3, SLC24A1, SLC24A2, SLC24A3, SLC24A4, SLC24A5, SLC25A1, SLC25A10, SLC25A11, SLC25A12, SLC25A13, SLC25A14, SLC25A15, SLC25A16, SLC25A17, SLC25A18, SLC25A19, SLC25A2, SLC25A20, SLC25A21, SLC25A22, SLC25A23, SLC25A24, SLC25A25, SLC25A26, SLC25A27, SLC25A28, SLC25A29, SLC25A3, SLC25A30, SLC25A31, SLC25A32, SLC25A33, SLC25A34, SLC25A35, SLC25A36, SLC25A37, SLC25A38, SLC25A39, SLC25A4, SLC25A40, SLC25A41, SLC25A42, SLC25A43, SLC25A44, SLC25A45, SLC25A46, SLC25A47, SLC25A48, SLC25A5
26. SLC25A51, SLC25A52, SLC25A53, SLC25A6, SLC26A1, SLC26A10P, SLC26A11, SLC26A2, SLC26A3, SLC26A4, SLC26A5, SLC26A6, SLC26A7, SLC26A8, SLC26A9, SLC27A1, SLC27A2, SLC27A3, SLC27A4, SLC27A5, SLC27A6, SLC28A1, SLC28A2, SLC28A3, SLC29A1, SLC29A2, SLC29A3, SLC29A4, SLC2A1, SLC2A10, SLC2A11, SLC2A12, SLC2A13, SLC2A14, SLC2A2, SLC2A3, SLC2A4, SLC2A5, SLC2A6, SLC2A7, SLC2A8, SLC2A9, SLC30A1, SLC30A10, SLC30A2, SLC30A3, SLC30A4, SLC30A5, SLC30A6, SLC30A7
27. SLC30A8, SLC30A9, SLC31A1, SLC31A2, SLC32A1, SLC33A1, SLC34A1, SLC34A2, SLC34A3, SLC35A1, SLC35A2, SLC35A3, SLC35A4, SLC35A5, SLC35B1, SLC35B2, SLC35B3, SLC35B4, SLC35C1, SLC35C2, SLC35D1, SLC35D2, SLC35D3, SLC35E1, SLC35E2A, SLC35E2B, SLC35E3, SLC35E4, SLC35F1, SLC35F2, SLC35F3, SLC35F4, SLC35F5, SLC35F6, SLC35G1, SLC35G2, SLC35G3, SLC35G4, SLC35G5, SLC35G6, SLC36A1, SLC36A2, SLC36A3, SLC36A4, SLC37A1, SLC37A2, SLC37A3, SLC37A4, SLC38A1, SLC38A10
28. SLC38A11, SLC38A2, SLC38A3, SLC38A4, SLC38A5, SLC38A6, SLC38A7, SLC38A8, SLC38A9, SLC39A1, SLC39A10, SLC39A11, SLC39A12, SLC39A13, SLC39A14, SLC39A2, SLC39A3, SLC39A4, SLC39A5, SLC39A6, SLC39A7, SLC39A8, SLC39A9, SLC3A1, SLC3A2, SLC40A1, SLC41A1, SLC41A2, SLC41A3, SLC43A1, SLC43A2, SLC43A3, SLC44A1, SLC44A2, SLC44A3, SLC44A4, SLC44A5, SLC45A1, SLC45A2, SLC45A3, SLC45A4, SLC46A1, SLC46A2, SLC46A3, SLC47A1, SLC47A2, SLC48A1, SLC49A3, SLC49A4, SLC4A1
29. SLC4A10, SLC4A11, SLC4A2, SLC4A3, SLC4A4, SLC4A5, SLC4A7, SLC4A8, SLC4A9, SLC50A1, SLC51A, SLC51B, SLC52A1, SLC52A2, SLC52A3, SLC5A1, SLC5A10, SLC5A11, SLC5A12, SLC5A2, SLC5A3, SLC5A4, SLC5A5, SLC5A6, SLC5A7, SLC5A8, SLC5A9, SLC66A1, SLC66A2, SLC66A3, SLC67A1, SLC6A1, SLC6A11, SLC6A12, SLC6A13, SLC6A14, SLC6A15, SLC6A16, SLC6A17, SLC6A18, SLC6A19, SLC6A2, SLC6A20, SLC6A3, SLC6A4, SLC6A5, SLC6A6, SLC6A7, SLC6A8, SLC6A9
30. SLC7A1, SLC7A10, SLC7A11, SLC7A13, SLC7A14, SLC7A2, SLC7A3, SLC7A4, SLC7A5, SLC7A5P1, SLC7A5P2, SLC7A6, SLC7A7, SLC7A8, SLC7A9, SLC8A1, SLC8A2, SLC8A3, SLC8B1, SLC9A1, SLC9A2, SLC9A3, SLC9A4, SLC9A5, SLC9A6, SLC9A7, SLC9A8, SLC9A9, SLC9B1, SLC9B1P1, SLC9B2, SLC9C1, SLC9C2, SLCO1A2, SLCO1B1, SLCO1B3, SLCO1B3-SLCO1B7, SLCO1B7, SLCO1C1, SLCO2A1, SLCO2B1, SLCO3A1, SLCO4A1, SLCO4C1, SLCO5A1, SLCO6A1, SLFN12L, SLITRK1, SLITRK2, SLITRK3
31. SLITRK4, SLITRK5, SLITRK6, SLMAP, SLN, SMAGP, SMCO1, SMCO2, SMCO3, SMCO4, SMDT1, SMIM1, SMIM10, SMIM11, SMIM12, SMIM13, SMIM14, SMIM15, SMIM17, SMIM18, SMIM19, SMIM2, SMIM20, SMIM21, SMIM22, SMIM23, SMIM24, SMIM26, SMIM27, SMIM28, SMIM29, SMIM3, SMIM30, SMIM31, SMIM32, SMIM33, SMIM34, SMIM35, SMIM36, SMIM38, SMIM39, SMIM40, SMIM41, SMIM42, SMIM43, SMIM44, SMIM45, SMIM46, SMIM47, SMIM5
32. SMIM7, SMIM8, SMIM9, SMLR1, SMO, SMPD2, SMPD4, SNN, SNORC, SNPH, SNX14, SOAT1, SOAT2, SORCS1, SORCS2, SORCS3, SORL1, SORT1, SPAAR, SPACA1, SPACA3, SPACA6, SPAG4, SPATA25, SPATA31A1, SPATA31A3, SPATA31A5, SPATA31A6, SPATA31A7, SPATA31C1, SPATA31C2, SPATA31D1, SPATA31D3, SPATA31D4, SPATA31E1, SPATA31F1, SPATA31F3, SPATA31J1, SPATA9, SPCS1, SPCS2, SPCS3, SPEM1, SPEM2, SPEM3, SPG7, SPINT2, SPN, SPNS1, SPNS2
33. SPNS3, SPPL2A, SPPL2B, SPPL2C, SPPL3, SPRING1, SPTLC1, SPTLC2, SPTLC3, SPTSSA, SPTSSB, SRD5A1, SRD5A2, SRD5A3, SREBF1, SREBF2, SRPRB, SSMEM1, SSPN, SSR1, SSR2, SSR3, SSR4, SSTR1, SSTR2, SSTR3, SSTR4, SSTR5, ST14, ST3GAL1, ST3GAL2, ST3GAL3, ST3GAL4, ST3GAL5, ST3GAL6, ST6GAL1, ST6GAL2, ST6GALNAC1, ST6GALNAC2, ST6GALNAC3, ST6GALNAC4, ST6GALNAC5, ST6GALNAC6, ST7, ST7L, ST8SIA1, ST8SIA2, ST8SIA3, ST8SIA4, ST8SIA5
34. ST8SIA6, STAB1, STAB2, STARD3, STARD3NL, STBD1, STEAP1, STEAP1B, STEAP2, STEAP3, STEAP4, STIM1, STIM2, STIMATE, STING1, STMP1, STOML1, STOML3, STRA6, STRIT1, STS, STT3A, STT3B, STUM, STX10, STX12, STX16, STX17, STX18, STX1A, STX1B, STX2, STX3, STX4, STX5, STX6, STX7, STX8, STYK1, SUCNR1, SUCO, SUN1, SUN2, SUN3, SUN5, SURF1, SURF4, SUSD1, SUSD2, SUSD3
35. SUSD4, SUSD5, SUSD6, SV2A, SV2B, SV2C, SVOP, SVOPL, SYBU, SYNDIG1, SYNDIG1L, SYNE1, SYNE2, SYNE3, SYNE4, SYNGR1, SYNGR2, SYNGR3, SYNGR4, SYNJ2BP, SYNPR, SYP, SYPL1, SYPL2, SYS1, SYT1, SYT10, SYT11, SYT12, SYT13, SYT14, SYT15, SYT2, SYT3, SYT4, SYT5, SYT6, SYT7, SYT8, SYT9, SYVN1, TAAR1, TAAR2, TAAR3P, TAAR5, TAAR6, TAAR8, TAAR9, TACR1, TACR2
36. TACR3, TACSTD2, TANGO6, TAOK2, TAP1, TAP2, TAPBP, TAPBPL, TAPT1, TARM1, TAS1R1, TAS1R2, TAS1R3, TAS2R1, TAS2R10, TAS2R13, TAS2R14, TAS2R16, TAS2R19, TAS2R2, TAS2R20, TAS2R3, TAS2R30, TAS2R31, TAS2R33, TAS2R36, TAS2R38, TAS2R39, TAS2R4, TAS2R40, TAS2R41, TAS2R42, TAS2R43, TAS2R45, TAS2R46, TAS2R5, TAS2R50, TAS2R60, TAS2R7, TAS2R8, TAS2R9, TBC1D20, TBC1D9B, TBXA2R, TBXAS1, TCIRG1, TCP11, TCTA, TCTN2, TCTN3
37. TECR, TECRL, TEDDM1, TEK, TENM1, TENM2, TENM3, TENM4, TEX2, TEX261, TEX264, TEX28, TEX29, TEX38, TEX46, TEX50, TEX51, TFR2, TFRC, TGFA, TGFBR1, TGFBR2, TGFBR3, TGFBR3L, TGOLN2, THBD, THSD1, THSD7A, THSD7B, TIE1, TIGIT, TIMD4, TIMM17A, TIMM17B, TIMM21, TIMM22, TIMM23, TIMM23B, TIMM29, TIMM50, TIMMDC1, TLCD1, TLCD2, TLCD3A, TLCD3B, TLCD4, TLCD5, TLR1, TLR10, TLR2
38. TLR3, TLR4, TLR5, TLR6, TLR7, TLR8, TLR9, TM2D1, TM2D2, TM2D3, TM4SF1, TM4SF18, TM4SF19, TM4SF20, TM4SF4, TM4SF5, TM6SF1, TM6SF2, TM7SF2, TM7SF3, TM9SF1, TM9SF2, TM9SF3, TM9SF4, TMBIM1, TMBIM4, TMBIM6, TMC1, TMC2, TMC3, TMC4, TMC5, TMC6, TMC7, TMC8, TMCC1, TMCC2, TMCC3, TMCO1, TMCO2, TMCO3, TMCO4, TMCO5A, TMCO5B, TMCO6, TMDD1, TMED1, TMED10, TMED2, TMED3
39. TMED4, TMED5, TMED6, TMED7, TMED9, TMEFF1, TMEFF2, TMEM100, TMEM101, TMEM102, TMEM104, TMEM105, TMEM106A, TMEM106B, TMEM106C, TMEM107, TMEM108, TMEM109, TMEM11, TMEM114, TMEM115, TMEM116, TMEM117, TMEM119, TMEM120A, TMEM120B, TMEM121, TMEM123, TMEM125, TMEM126A, TMEM126B, TMEM127, TMEM128, TMEM129, TMEM130, TMEM131, TMEM131L, TMEM132A, TMEM132B, TMEM132C, TMEM132D, TMEM132E, TMEM134, TMEM135, TMEM138, TMEM139, TMEM140, TMEM141, TMEM143, TMEM144
40. TMEM145, TMEM147, TMEM14A, TMEM14B, TMEM14C, TMEM14DP, TMEM14EP, TMEM150A, TMEM150B, TMEM150C, TMEM151A, TMEM151B, TMEM154, TMEM156, TMEM158, TMEM160, TMEM161A, TMEM161B, TMEM163, TMEM164, TMEM165, TMEM167A, TMEM167B, TMEM168, TMEM169, TMEM17, TMEM170A, TMEM170B, TMEM171, TMEM174, TMEM175, TMEM176A, TMEM176B, TMEM177, TMEM178A, TMEM178B, TMEM179, TMEM179B, TMEM18, TMEM181, TMEM182, TMEM183A, TMEM183BP, TMEM184A, TMEM184B, TMEM184C, TMEM185A, TMEM185B, TMEM186, TMEM187
41. TMEM19, TMEM190, TMEM191A, TMEM191B, TMEM191C, TMEM192, TMEM196, TMEM198, TMEM200A, TMEM200B, TMEM200C, TMEM201, TMEM202, TMEM203, TMEM204, TMEM205, TMEM207, TMEM208, TMEM209, TMEM210, TMEM212, TMEM213, TMEM214, TMEM215, TMEM216, TMEM217, TMEM217B, TMEM218, TMEM219, TMEM220, TMEM221, TMEM222, TMEM223, TMEM225, TMEM229A, TMEM229B, TMEM230, TMEM231, TMEM232, TMEM233, TMEM234, TMEM235, TMEM236, TMEM237, TMEM238, TMEM238L, TMEM239, TMEM240, TMEM241, TMEM242
42. TMEM243, TMEM244, TMEM245, TMEM247, TMEM248, TMEM249, TMEM25, TMEM250, TMEM252, TMEM253, TMEM254, TMEM255A, TMEM255B, TMEM256, TMEM258, TMEM259, TMEM26, TMEM260, TMEM262, TMEM263, TMEM265, TMEM266, TMEM267, TMEM268, TMEM269, TMEM270, TMEM271, TMEM272, TMEM273, TMEM275, TMEM276, TMEM278, TMEM30A, TMEM30B, TMEM30CP, TMEM31, TMEM33, TMEM35A, TMEM35B, TMEM37, TMEM38A, TMEM38B, TMEM39A, TMEM39B, TMEM40, TMEM41A, TMEM41B, TMEM42, TMEM43, TMEM44
43. TMEM45A, TMEM45B, TMEM47, TMEM50A, TMEM50B, TMEM51, TMEM52, TMEM52B, TMEM53, TMEM54, TMEM59, TMEM59L, TMEM60, TMEM61, TMEM62, TMEM63A, TMEM63B, TMEM63C, TMEM64, TMEM65, TMEM67, TMEM68, TMEM69, TMEM70, TMEM71, TMEM72, TMEM74, TMEM74B, TMEM78, TMEM79, TMEM80, TMEM81, TMEM82, TMEM86A, TMEM86B, TMEM87A, TMEM87B, TMEM88, TMEM89, TMEM8B, TMEM9, TMEM91, TMEM92, TMEM94, TMEM95, TMEM97, TMEM98, TMEM9B, TMIE, TMIGD1
44. TMIGD2, TMIGD3, TMPO, TMPPE, TMPRSS11A, TMPRSS11B, TMPRSS11D, TMPRSS11E, TMPRSS11F, TMPRSS12, TMPRSS13, TMPRSS15, TMPRSS2, TMPRSS3, TMPRSS4, TMPRSS5, TMPRSS6, TMPRSS7, TMPRSS9, TMTC1, TMTC2, TMTC3, TMTC4, TMUB1, TMUB2, TMX1, TMX2, TMX3, TMX4, TNF, TNFRSF10A, TNFRSF10B, TNFRSF10D, TNFRSF11A, TNFRSF12A, TNFRSF13B, TNFRSF13C, TNFRSF14, TNFRSF17, TNFRSF18, TNFRSF19, TNFRSF1A, TNFRSF1B, TNFRSF21, TNFRSF25, TNFRSF4, TNFRSF8, TNFRSF9, TNFSF10, TNFSF11
45. TNFSF12, TNFSF13B, TNFSF14, TNFSF15, TNFSF18, TNFSF4, TNFSF8, TNFSF9, TNMD, TOMM20, TOMM20L, TOMM22, TOMM5, TOMM7, TOMM70, TOMT, TOR1AIP1, TOR1AIP2, TOR4A, TP53I11, TP53I13, TPBG, TPBGL, TPCN1, TPCN2, TPO, TPRA1, TPSG1, TPST1, TPST2, TPTE, TPTE2, TRA, TRABD2A, TRABD2B, TRAC, TRAF3IP3, TRAM1, TRAM1L1, TRAM2, TRARG1, TRAT1, TRB, TRBC1, TRBC2, TRDC, TRDN, TREM1, TREM2, TREML1
46. TREML2, TRGC1, TRGC2, TRHDE, TRHR, TRIL, TRIM13, TRIM59, TRIQK, TRPA1, TRPC1, TRPC3, TRPC4, TRPC5, TRPC6, TRPC7, TRPM1, TRPM2, TRPM3, TRPM4, TRPM5, TRPM6, TRPM7, TRPM8, TRPV1, TRPV2, TRPV3, TRPV4, TRPV5, TRPV6, TSBP1, TSHR, TSNARE1, TSPAN1, TSPAN10, TSPAN11, TSPAN12, TSPAN13, TSPAN14, TSPAN15, TSPAN16, TSPAN17, TSPAN18, TSPAN19, TSPAN2, TSPAN3, TSPAN31, TSPAN32, TSPAN33, TSPAN4
47. TSPAN5, TSPAN6, TSPAN7, TSPAN8, TSPAN9, TSPO, TSPO2, TTMP, TTTY13, TTYH1, TTYH2, TTYH3, TUG1, TUNAR, TUSC3, TVP23A, TVP23B, TVP23C, TXNDC11, TXNDC15, TYR, TYRO3, TYROBP, TYRP1, UBAC2, UBE2J1, UBE2J2, UBIAD1, UBR3, UBXN8, UCP1, UCP2, UCP3, UGCG, UGT1A1, UGT1A10, UGT1A3, UGT1A4, UGT1A5, UGT1A6, UGT1A7, UGT1A8, UGT1A9, UGT2A1, UGT2A2, UGT2A3, UGT2B10, UGT2B11, UGT2B15, UGT2B17
48. UGT2B28, UGT2B4, UGT2B7, UGT3A1, UGT3A2, UGT8, UMODL1, UNC50, UNC5A, UNC5B, UNC5C, UNC5CL, UNC5D, UNC79, UNC80, UNC93A, UNC93B1, UPK1A, UPK1B, UPK2, UPK3A, UPK3B, UPK3BL1, UPK3BL2, UQCC3, UQCC4, UQCC5, UQCC6, UQCR10, UQCR11, UQCRFS1, UQCRFS1P1, UQCRQ, USE1, USH2A, USP19, USP30, UST, UTS2R, UXS1, VAMP1, VAMP2, VAMP3, VAMP4, VAMP5, VAMP7, VAMP8, VANGL1, VANGL2, VAPA
49. VAPB, VASN, VCAM1, VEZT, VIPR1, VIPR2, VKORC1, VKORC1L1, VLDLR, VMA12, VMA21, VMP1, VN1R1, VN1R17P, VN1R2, VN1R3, VN1R4, VN1R5, VOPP1, VPS35L, VRK2, VSIG1, VSIG10, VSIG10L, VSIG10L2, VSIG2, VSIG4, VSIG8, VSIR, VSTM1, VSTM2B, VSTM4, VSTM5, VTCN1, VTI1A, VTI1B, WBP1L, WDR83OS, WFS1, WLS, WSCD1, WSCD2, XBP1, XCR1, XG, XK, XKR3, XKR4, XKR5, XKR6
50. XKR7, XKR8, XKR9, XKRX, XKRY, XPR1, XXYLT1, XYLT1, XYLT2, YIF1A, YIF1B, YIPF1, YIPF2, YIPF3, YIPF4, YIPF5, YIPF6, YIPF7, YME1L1, YWHAH-AS1, ZACN, ZAN, ZDHHC1, ZDHHC11, ZDHHC11B, ZDHHC12, ZDHHC13, ZDHHC14, ZDHHC15, ZDHHC16, ZDHHC17, ZDHHC18, ZDHHC19, ZDHHC2, ZDHHC20, ZDHHC21, ZDHHC22, ZDHHC23, ZDHHC24, ZDHHC3, ZDHHC4, ZDHHC5, ZDHHC6, ZDHHC7, ZDHHC8, ZDHHC9, ZFPL1, ZFYVE27, ZMPSTE24, ZNF593OS
51. ZNRF3, ZNRF4, ZP1, ZP2, ZP3, ZP4, ZPLD1